MNXR148894: UDP-N-acetyl-D-glucosamine:3-[2-(N-acetyl-beta-D-glucosaminyl)-alpha-D-mannosyl]-glycoprotein 4-beta-N-acetyl-D-glucosaminyltransferase

Reaction: UDP + N-Acetyl-beta-D-glucosaminyl-1,4-(N-acetyl-beta-D-glucosaminyl-1,2)-alpha-D-mannosyl-1,3-beta-D-mannosyl-R = UDP-N-acetyl-alpha-D-glucosamine + N-Acetyl-beta-D-glucosaminyl-1,2-alpha-D-mannosyl-1,3-(R1)-beta-D-mannosyl-R2
Not balanced or not checked.
Compounds:
- UDP (MNXM1102128; chebi:58223), C9H11N2O12P2, charge -3, SMILES O=C1C=CN([C@@H]2O[C@H](COP(=O)([O-])OP(=O)([O-])[O-])[C@@H](O)[C@H]2O)C(=O)N1
- N-Acetyl-beta-D-glucosaminyl-1,4-(N-acetyl-beta-D-glucosaminyl-1,2)-alpha-D-mannosyl-1,3-beta-D-mannosyl-R (MNXM164203; keggC:C04943), C28H47N2O21*, charge 0, SMILES [*]O[C@@H]1O[C@H](CO)[C@@H](O)[C@H](O[C@H]2O[C@H](CO)[C@@H](O[C@@H]3O[C@H](CO)[C@@H](O)[C@H](O)[C@H]3NC(C)=O)[C@H](O)[C@@H]2O[C@@H]2O[C@H](CO)[C@@H](O)[C@H](O)[C@H]2NC(C)=O)[C@@H]1O
- UDP-N-acetyl-alpha-D-glucosamine (MNXM1104529; chebi:57705), C17H25N3O17P2, charge -2, SMILES CC(=O)N[C@H]1[C@@H](OP(=O)([O-])OP(=O)([O-])OC[C@H]2O[C@@H](N3C=CC(=O)NC3=O)[C@H](O)[C@@H]2O)O[C@H](CO)[C@@H](O)[C@@H]1O
- N-Acetyl-beta-D-glucosaminyl-1,2-alpha-D-mannosyl-1,3-(R1)-beta-D-mannosyl-R2 (MNXM735165; keggC:C04880), C20H34NO16*, charge 0, SMILES [*]O[C@@H]1O[C@H](CO)[C@@H](O)[C@H](O[C@H]2O[C@H](CO)[C@@H](O)[C@H](O)[C@@H]2O[C@@H]2O[C@H](CO)[C@@H](O)[C@H](O)[C@H]2NC(C)=O)[C@@H]1O
EC numbers: 2.4.1.145 (alpha-1,3-mannosyl-glycoprotein 4-beta-N-acetylglucosaminyltransferase)

The same reaction in each source database:
- KEGG R04662 (UDP-N-acetyl-D-glucosamine:3-[2-(N-acetyl-beta-D-glucosaminyl)-alpha-D-mannosyl]-glycoprotein 4-beta-N-acetyl-D-glucosaminyltransferase): UDP-N-acetyl-alpha-D-glucosamine + N-Acetyl-beta-D-glucosaminyl-1,2-alpha-D-mannosyl-1,3-(R1)-beta-D-mannosyl-R2 <=> UDP + N-Acetyl-beta-D-glucosaminyl-1,4-(N-acetyl-beta-D-glucosaminyl-1,2)-alpha-D-mannosyl-1,3-beta-D-mannosyl-R
